phenoxazinone
Rattus norvegicus, Comparative Toxicogenomics Database, MeSH C020456

Effects on cell and tissue processes:
- [beta-Naphthoflavone results in increased xenobiotic catabolic process] which results in increased metabolism of phenoxazinone analog, in Liver, Microsomes (PMID 9929512)
- [Isoniazid results in increased xenobiotic catabolic process] which results in increased metabolism of phenoxazinone analog, in Liver, Microsomes (PMID 9929512)
- [Methylcholanthrene results in increased xenobiotic catabolic process] which results in increased metabolism of phenoxazinone analog, in Liver, Microsomes (PMID 9929512)
- [Phenobarbital results in increased xenobiotic catabolic process] which results in increased metabolism of phenoxazinone analog, in Liver, Microsomes (PMID 9929512)
